Kinetic measurements of one enzymatic reaction
Bos taurus: L-iditol 2-dehydrogenase (EC 1.1.1.14), SORD (Q58D31). Source: Sorbitol dehydrogenase from bovine lens: purification and properties (PMID 9143345).
  - forward direction; tissue lens; rate law Michaelis-Menten; pH 8, 37 °C; kcat/Km(L-Threitol) 45 M^-1 s^-1, kcat 12 ± 0.7 s^-1, Km(L-Threitol) 0.268 ± 0.014 M, concentration(NAD+) 0.00024 M
Ovis aries: L-iditol 2-dehydrogenase (EC 1.1.1.14), SORD (P07846). Source: Reversible inhibition of sheep liver sorbitol dehydrogenase by thiol compounds (PMID 8898899).
  - forward direction; tissue liver; rate law Substituted-enzyme mechanism; pH 7.4, 23.5 °C; Vmax/Km(L-Threitol) 473 M^-1 s^-1, Km(L-Threitol) 0.015 M, Vmax 7.1 s^-1, concentration(NAD+) 0.00094 M
  - forward direction; tissue liver; rate law Substituted-enzyme mechanism; pH 9.9, 23.5 °C; Vmax/Km(L-Threitol) 6600 M^-1 s^-1, concentration(NAD+) 0.00094 M, Km(L-Threitol) 0.0044 M, Vmax 29 s^-1
Ovis aries: L-iditol 2-dehydrogenase (EC 1.1.1.14), SORD (P07846). Source: Substrate specificity of sheep liver sorbitol dehydrogenase (PMID 9461546).
  - forward direction; tissue liver

Reaction: NAD+ + L-Threitol <-> NADH + H+ + L-Erythrulose (SABIO-RK)